PLAG1 (PLAG1 zinc finger)
Homo sapiens, HTRIdb

Content: experimentally verified transcription factor binding to human genes, grouped by technique and paper

Electrophoretic Mobility Shift Assay, PMID 18850323 (1):
- ABCC6 (ATP binding cassette subfamily C member 6)
